Pathway: L-leucine biosynthesis
Organism: Yersinia enterocolitica serotype O:8 / biotype 1B (strain NCTC 13174 / 8081)

Class: Amino-acid biosynthesis

Sub-pathway: L-leucine from 3-methyl-2-oxobutanoate
Step 1 of 4: 2-isopropylmalate synthase, gene leuA (YE0654), UniProt A1JJH7, EC 2.3.3.13
  3-methyl-2-oxobutanoate + acetyl-CoA + H2O = (2S)-2-isopropylmalate + CoA + H(+) [RHEA:21524]
  Cofactors: Mn(2+)
  Location: Cytoplasm
  Function: Catalyzes the condensation of the acetyl group of acetyl-CoA with 3-methyl-2-oxobutanoate (2-ketoisovalerate) to form 3-carboxy-3-hydroxy-4-methylpentanoate (2-isopropylmalate).
  Evidence for the pathway: by sequence model
Step 2 of 4: 3-isopropylmalate dehydratase large subunit, gene leuC (YE0652), UniProt A1JJH5, EC 4.2.1.33
  (2R,3S)-3-isopropylmalate = (2S)-2-isopropylmalate [RHEA:32287]
  Cofactors: [4Fe-4S] cluster
  Function: Catalyzes the isomerization between 2-isopropylmalate and 3-isopropylmalate, via the formation of 2-isopropylmaleate.
  Evidence for the pathway: by sequence model
